Carotenoid biosynthesis

ModelSEED model template for fungi. Each reaction is followed by the functional roles that bring it into a model.

2 Geranylgeranyl diphosphate => PPi + Prephytoene diphosphate (rxn01489; conditional)
  requires: Phytoene synthase (EC 2.5.1.32)
Prephytoene diphosphate => PPi + 15-cis-Phytoene (rxn02945; conditional)
  requires: Phytoene synthase (EC 2.5.1.32)
7,9,7',9'-Tetra-cis-lycopene <=> Lycopene (rxn07343; conditional)
Lycopene <=> gamma-Carotene (rxn03646; conditional)
H2O + gamma-Carotene <=> 1'-Hydroxy-gamma-carotene (rxn07347; conditional)
  requires: carotenoid 1,2-hydratase (EC 4.2.1.131)
S-Adenosyl-L-methionine + 3,4-Dehydrorhodopin <=> S-Adenosyl-homocysteine + H+ + Anhydrorhodovibrin (rxn07352; conditional)
H2O + Anhydrorhodovibrin <=> Rhodovibrin (rxn07353; conditional)
  requires: carotenoid 1,2-hydratase (EC 4.2.1.131)
S-Adenosyl-L-methionine + Hydroxyspirilloxanthin <=> S-Adenosyl-homocysteine + H+ + Spirilloxanthin (rxn07355; conditional)
O2 + Spirilloxanthin <=> H2O + 2-Ketospirilloxanthin (rxn07356; conditional)
O2 + 2-Ketospirilloxanthin <=> H2O + 2,2'-Diketospirilloxanthin (rxn07357; conditional)
H2O + Neurosporene <=> Chloroxanthin (rxn07363; conditional)
  requires: carotenoid 1,2-hydratase (EC 4.2.1.131)
S-Adenosyl-L-methionine + Demethylspheroidene <=> S-Adenosyl-homocysteine + H+ + Spheroidene (rxn07366; conditional)
H2O + Spheroidene <=> Hydroxyspheroidene (rxn07367; conditional)
  requires: carotenoid 1,2-hydratase (EC 4.2.1.131)
O2 + Hydroxyspheroidene <=> H2O + Hydroxyspheroidenone (rxn07369; conditional)
H2O + Spheroidenone <=> Hydroxyspheroidenone (rxn07370; conditional)
  requires: carotenoid 1,2-hydratase (EC 4.2.1.131)
H2O + Chlorobactene <=> Hydroxychlorobactene (rxn07374; conditional)
  requires: carotenoid 1,2-hydratase (EC 4.2.1.131)
Dehydrosqualene => 6 H+ + 4,4'-Diaponeurosporene (rxn07468; conditional)
  requires: Dehydrosqualene desaturase (EC 1.14.99.-) (Diapophytoene desaturase) (4,4'-diapophytoene desaturase)
R.g.-Keto I <=> Thiothece-474 (rxn07639; gapfilling)
Thiothece-474 <=> 4 H+ + Okenone (rxn07640; gapfilling)
Neurosporene <=> beta-Zeacarotene (rxn11625; conditional)
beta-Zeacarotene <=> 7,8-Dihydro-beta-carotene (rxn07646; conditional)
NADH + O2 + H+ + Zeaxanthin <=> H2O + NAD + Antheraxanthin (rxn04755; conditional)
NADH + O2 + H+ + Antheraxanthin <=> H2O + NAD + Violaxanthin (rxn04756; conditional)
Violaxanthin <=> Neoxanthin (rxn04757; conditional)
Neoxanthin <=> 9'-cis-Neoxanthin (rxn04758; gapfilling)
9'-cis-Neoxanthin <=> 9-cis-Violaxanthin (rxn04760; conditional)
O2 + 9-cis-Violaxanthin <=> Xanthoxin + C25-Epoxy-apo-aldehyde (rxn04762; conditional)
  requires: 9-cis-epoxycarotenoid dioxygenase (EC 1.13.11.51)
NAD + Xanthoxin <=> NADH + H+ + Abscisic aldehyde (rxn04763; conditional)
  requires: xanthoxin dehydrogenase (EC 1.1.1.288)
H2O + O2 + Abscisic aldehyde <=> H2O2 + H+ + (-)-ABA (rxn04766; conditional)
NADPH + O2 + H+ + (-)-ABA <=> H2O + NADP + 8'-Hydroxyabscisate (rxn04981; conditional)
8'-Hydroxyabscisate <=> Phaseic acid (rxn07407; gapfilling)
Violaxanthin <=> 9-cis-Violaxanthin (rxn04759; gapfilling)
O2 + 9'-cis-Neoxanthin <=> Xanthoxin + C25-Allenic-apo-aldehyde (rxn04761; conditional)
  requires: 9-cis-epoxycarotenoid dioxygenase (EC 1.13.11.51)
delta-Carotene <=> alpha-Carotene (rxn04771; conditional)
delta-Carotene <=> Lycopene (rxn04772; conditional)
delta-Carotene <=> epsilon-Carotene (rxn07631; conditional)
L-Ascorbate + H+ + Violaxanthin <=> H2O + Dehydroascorbate + Antheraxanthin (rxn04962; conditional)
  requires: violaxanthin de-epoxidase (EC 1.10.99.3)
L-Ascorbate + H+ + Antheraxanthin <=> H2O + Dehydroascorbate + Zeaxanthin (rxn04963; conditional)
  requires: violaxanthin de-epoxidase (EC 1.10.99.3)
NADPH + O2 + H+ + Zeaxanthin <=> H2O + NADP + Antheraxanthin (rxn04978; conditional)
NADPH + O2 + H+ + Antheraxanthin <=> H2O + NADP + Violaxanthin (rxn04979; conditional)
Violaxanthin <=> Capsorubin (rxn05068; conditional)
Prephytoene diphosphate => PPi + Phytoene (rxn05031; conditional)
  requires: Phytoene synthase (EC 2.5.1.32)
Antheraxanthin <=> Capsanthin (rxn05069; conditional)
H2O + Lycopene <=> Rhodopin (rxn07350; conditional)
  requires: carotenoid 1,2-hydratase (EC 4.2.1.131)
S-Adenosyl-L-methionine + Rhodopin <=> S-Adenosyl-homocysteine + H+ + 3,4-Dihydroanhydrorhodovibrin (rxn07358; conditional)
H2O + 3,4-Dihydroanhydrorhodovibrin <=> 3',4'-Dihydrorhodovibrin (rxn07359; conditional)
  requires: carotenoid 1,2-hydratase (EC 4.2.1.131)
S-Adenosyl-L-methionine + 3',4'-Dihydrorhodovibrin <=> S-Adenosyl-homocysteine + H+ + 3,4,3',4'-Tetrahydrospirilloxanthin (rxn07360; conditional)
O2 + Spheroidene <=> H2O + Spheroidenone (rxn07368; conditional)
2 UDP-glucose + Zeaxanthin <=> 2 UDP + 2 H+ + Zeaxanthin diglucoside (rxn07405; conditional)
UDP-glucose + (-)-ABA <=> UDP + Abscisic acid glucose ester (rxn07406; conditional)
gamma-Carotene <=> beta-Carotene (rxn11574; conditional)